BioModels BIOMD0000000631: DeCaluwe2016 - Circadian Clock

Organism: Arabidopsis thaliana
Publication: PMID 26904049
Annotated as: GO:0042752, GO:0043153

DeCaluwé2016 - Circadian Clock
This model is described in the article:
A Compact Model for the Complex Plant Circadian Clock.
De Caluwé J, Xiao Q, Hermans C, Verbruggen N, Leloup JC, Gonze D.
Front Plant Sci 2016; 7: 74
Abstract:
The circadian clock is an endogenous timekeeper that allows organisms to anticipate and adapt to the daily variations of their environment. The plant clock is an intricate network of interlocked feedback loops, in which transcription factors regulate each other to generate oscillations with expression peaks at specific times of the day. Over the last decade, mathematical modeling approaches have been used to understand the inner workings of the clock in the model plant Arabidopsis thaliana. Those efforts have produced a number of models of ever increasing complexity. Here, we present an alternative model that combines a low number of equations and parameters, similar to the very earliest models, with the complex network structure found in more recent ones. This simple model describes the temporal evolution of the abundance of eight clock gene mRNA/protein and captures key features of the clock on a qualitative level, namely the entrained and free-running behaviors of the wild type clock, as well as the defects found in knockout mutants (such as altered free-running periods, lack of entrainment, or changes in the expression of other clock genes). Additionally, our model produces complex responses to various light cues, such as extreme photoperiods and non-24 h environmental cycles, and can describe the control of hypocotyl growth by the clock. Our model constitutes a useful tool to probe dynamical properties of the core clock as well as clock-dependent processes.

Compartments: cell (size 1) GO:0005623

Species
- CCA1/LHY mRNA: symbol CL_m; initial 1; GeneID 839341; GeneID 819296. Represents Dawn Clock Genes' mRNAs
- CCA1/LHY protein: symbol CL_p; initial 1; UniProt Q6R0H1 LHY; UniProt P92973 CCA1. Represents Dawn Clock Genes' proteins
- PRR9/PRR7 mRNA: symbol P97_m; initial 1; GeneID 831793; GeneID 819292. Represents Pseudo-Response Regulator Clock mRNAs
- PRR9/PRR7 protein: symbol P97_p; initial 1; UniProt Q8L500 APRR9; UniProt Q93WK5 APRR7. Represents Pseudo-Response Regulator Clock Proteins
- PRR5/TOC1 mRNA: symbol P51_m; initial 1; GeneID 836259; GeneID 832518. Represents Pseudo-Response Regulator Clock mRNAs
- PRR5/TOC1 protein: symbol P51_p; initial 1; UniProt Q9LKL2 APRR1; UniProt Q6LA42 APRR5. Represents Pseudo-Response Regulator Clock Proteins
- ELF4/LUX mRNA: symbol EL_m; initial 1; GeneID 823817; GeneID 818596. Represents Dusk Clock Genes
- ELF4/LUX protein: symbol EL_p; initial 1; UniProt Q9SNB4 LUX; UniProt O04211 ELF4. Represents Evening Complex of Dusk Clock Proteins
- PIF4/PIF5 mRNA: symbol PIF_m; initial 1; GeneID 825075; GeneID 818903. Control of Hypocotyl Growth
- PIF4/PIF5 protein: symbol PIF_p; initial 1; UniProt Q84LH8 PIF5; UniProt Q8W2F3 PIF4. Control of Hypocotyl Growth
- Hypocotyl length: symbol hypocotyl; initial 1; BTO:0000613. Hypocotyl length is an output measure, so it is not involved in reactions.
- P: initial 1; UniProt O80536 PIF3; UniProt Q8L5W8 PIL1. PIL1 and PIF3 along with other unidentified proteins, represented by a non-clock regulated variable, P, which accumulates during dark and is rapidly degraded in light.

Reactions
1. CL_transcription (transcription): (nothing) => CCA1/LHY mRNA
   modifiers: PRR5/TOC1 protein (lowers the rate), PRR9/PRR7 protein (lowers the rate)
   rate = v1 / (1 + (P97_p / K1)^2 + (P51_p / K2)^2)
   GO:1904797, GO:0006351
   Dependent on PRR9/PRR7 inhibition on promoter binding, and competitive inhibition by PRR5/TOC1
2. CL_light_transcription (transcription): (nothing) => CCA1/LHY mRNA
   modifiers: PRR5/TOC1 protein (lowers the rate), PRR9/PRR7 protein (lowers the rate), P (raises the rate)
   rate = v1L * L * P / (1 + (P97_p / K1)^2 + (P51_p / K2)^2)
   GO:0009642, GO:0006351
   Light-induced mRNA transcription
3. CLm_light_degradation (degradation): CCA1/LHY mRNA => (nothing)
   rate = k1L * L * CL_m
   GO:0009642, GO:0006402
   Light induced mRNA degradation
4. CLm_dark_degradation (degradation): CCA1/LHY mRNA => (nothing)
   rate = k1D * D * CL_m
   GO:0009646, GO:0006402
   Dark induced mRNA degradation
5. CL_translation (translation): (nothing) => CCA1/LHY protein
   modifier: CCA1/LHY mRNA (raises the rate)
   rate = p1 * CL_m
   GO:2000765, GO:0006412
   Dependent on concentration of CCA1/LHY mRNA
6. CL_light_translation (translation): (nothing) => CCA1/LHY protein
   modifier: CCA1/LHY mRNA (raises the rate)
   rate = p1L * L * CL_m
   GO:0009642, GO:0006412
   Light induced translation
7. CLp_degradation (degradation): CCA1/LHY protein => (nothing)
   rate = d1 * CL_p
   GO:0042176, GO:0030163
   Dependent CCA1/LHY protein concentrations
8. P97_light_transcription (transcription): (nothing) => PRR9/PRR7 mRNA
   modifiers: PRR5/TOC1 protein (lowers the rate), ELF4/LUX protein (lowers the rate), P (raises the rate)
   rate = v2L * L * P / (1 + (P51_p / K4)^2 + (EL_p / K5)^2)
   GO:0009642, GO:0006351
   Light induced mRNA transcription
9. P97_transcription (transcription): (nothing) => PRR9/PRR7 mRNA
   modifiers: PRR5/TOC1 protein (lowers the rate), ELF4/LUX protein (lowers the rate)
   rate = v2A / (1 + (P51_p / K4)^2 + (EL_p / K5)^2)
   GO:0009642, GO:2000144, GO:0010944, GO:0006351
   Dependent on positive regulation of transcription by CCA1/LHY and light and negative regulation of transcription by ELF4/LUX and PRR5/TOC1
10. P97_CL_transcription (transcription): (nothing) => PRR9/PRR7 mRNA
   modifiers: PRR5/TOC1 protein (lowers the rate), CCA1/LHY protein (raises the rate), ELF4/LUX protein (lowers the rate)
   rate = v2B * CL_p^2 / (K3^2 + CL_p^2) / (1 + (P51_p / K4)^2 + (EL_p / K5)^2)
   GO:0045893
   CCA1/LHY bind promoter to increase transcription
11. P97m_degradation (degradation): PRR9/PRR7 mRNA => (nothing)
   rate = k2 * P97_m
   GO:0006402
12. P97_translation (translation): (nothing) => PRR9/PRR7 protein
   modifier: PRR9/PRR7 mRNA (raises the rate)
   rate = p2 * P97_m
   GO:0006412
13. P97_dark_degradation (degradation): PRR9/PRR7 protein => (nothing)
   rate = d2D * D * P97_p
   GO:0009646, GO:0030163
   Protein acting on PRR9/PRR7 has not been identified yet
14. P97_light_degradation (degradation): PRR9/PRR7 protein => (nothing)
   rate = d2L * L * P97_p
   GO:0009642, GO:0030163
   Slower than Dark induced protein degradation of PRR9/PRR7
15. P51_transcription (transcription): (nothing) => PRR5/TOC1 mRNA
   modifiers: PRR5/TOC1 protein (lowers the rate), CCA1/LHY protein (lowers the rate)
   rate = v3 / (1 + (CL_p / K6)^2 + (P51_p / K7)^2)
   GO:0010944, GO:0006351
   Dependent on inhibition by CCA1/LHY and inhibition on self by PRR5/TOC1
16. P51m_degradation (degradation): PRR5/TOC1 mRNA => (nothing)
   rate = k3 * P51_m
   GO:0006402
17. P51_translation (translation): (nothing) => PRR5/TOC1 protein
   modifier: PRR5/TOC1 mRNA (raises the rate)
   rate = p3 * P51_m
   GO:0006412
18. P51_dark_degradation (degradation): PRR5/TOC1 protein => (nothing)
   rate = d3D * D * P51_p
   GO:0009646, GO:0030163
   ZTL is responsible for tagging both PRR5 and TOC1 for degradation
19. P51_light_degradation (degradation): PRR5/TOC1 protein => (nothing)
   rate = d3L * L * P51_p
   GO:0009642, GO:0030163
20. EL_light_transcription (transcription): (nothing) => ELF4/LUX mRNA
   modifiers: PRR5/TOC1 protein (lowers the rate), CCA1/LHY protein (lowers the rate), ELF4/LUX protein (lowers the rate)
   rate = L * v4 / (1 + (CL_p / K8)^2 + (P51_p / K9)^2 + (EL_p / K10)^2)
   GO:0010944, GO:0009642, GO:0006351
   Dependent on prescence of light, competitive inhibition by CCA1/LHY and PRR9/PRR7, and negative regulation of self
21. ELm_degradation (degradation): ELF4/LUX mRNA => (nothing)
   rate = k4 * EL_m
   GO:0006402
22. EL_translation (translation): (nothing) => ELF4/LUX protein
   modifier: ELF4/LUX mRNA (raises the rate)
   rate = p4 * EL_m
   GO:0006412
23. EL_dark_degradation (degradation): ELF4/LUX protein => (nothing)
   rate = d4D * D * EL_p
   GO:0009646, GO:0030163
24. EL_light_degradation (degradation): ELF4/LUX protein => (nothing)
   rate = d4L * L * EL_p
   GO:0009642, GO:0030163
25. P_dark_accumulation: (nothing) => P
   rate = 0.3 * (1 - P) * D
   GO:0009646
26. P_light_degradation (degradation): P => (nothing)
   rate = P * L
   GO:0009642, GO:0030163
27. PIF_transcription (transcription): (nothing) => PIF4/PIF5 mRNA
   modifier: ELF4/LUX protein (lowers the rate)
   rate = v5 / (1 + (EL_p / K11)^2)
   GO:0006351, GO:0010944
   Dependent on Evening Complex inhibition on promoter binding
28. PIFm_degradation (degradation): PIF4/PIF5 mRNA => (nothing)
   rate = k5 * PIF_m
   GO:0006402
29. PIF_translation (translation): (nothing) => PIF4/PIF5 protein
   modifier: PIF4/PIF5 mRNA (raises the rate)
   rate = p5 * PIF_m
   GO:0006412
30. PIF_dark_degradation (degradation): PIF4/PIF5 protein => (nothing)
   rate = d5D * D * PIF_p
   GO:0009646, GO:0030163
   Slower than Light induced protein degradation
31. PIF_light_degradation (degradation): PIF4/PIF5 protein => (nothing)
   rate = d5L * L * PIF_p
   GO:0030163, GO:0009642
   About 7.69 fold increase in protein degradation than Dark conditions
32. basal_growth: (nothing) => Hypocotyl length
   rate = g1
   GO:0080189
33. PIF_induced_growth: (nothing) => Hypocotyl length
   modifier: PIF4/PIF5 protein (raises the rate)
   rate = g2 * PIF_p^2 / (K12^2 + PIF_p^2)
   GO:0080189

Parameters
v1 = 4.58; v1L = 3; v2A = 1.27; v2B = 1.48; v3 = 1; v4 = 1.47; k1L = 0.53; v2L = 5; k1D = 0.21; k2 = 0.35; k3 = 0.56; k4 = 0.57
p1 = 0.76; p1L = 0.42; p2 = 1.01; p3 = 0.64; p4 = 1.01; d1 = 0.68; d2D = 0.5; d2L = 0.29; d3D = 0.48; d3L = 0.78; d4D = 1.21; d4L = 0.38
K1 = 0.16; K2 = 1.18; K3 = 0.24; K4 = 0.23; K5 = 0.3; K6 = 0.46; K7 = 2; K8 = 0.36; K9 = 1.9; K10 = 1.9; v5 = 0.1; k5 = 0.14
p5 = 0.62; d5L = 4; d5D = 0.52; g1 = 0.01; g2 = 0.12; K11 = 0.21; K12 = 0.56; PP (Photoperiod) = 12; T (Cycle length) = 24; L (Light) = 1; D (Dark) = 0